The PlsY/YqiH (PlsY) Family (TC 9.B.31)

Transporter Classification Database family. Class 9: Incompletely Characterized Transport Systems; subclass 9.B: Putative transport proteins. 2 transport systems.

9.B.31.1.1  The PlsY or YgiH protein of 205 aas and 7 established TMSs. It plays a role in growth in complex media (Yoshimura et al. 2007). PlsY is glycerol 3-phosphate (G3P) acyltransferase which uses acyl-phosphate as the acyl donor. The 3-d structure is known (Li et al. 2017).
Example: YgiH of E. coli (P60782) [Bacteria]
Substrates: sn-glycerol 3-phosphate
Protein: plsY (P60782) - Probable glycerol-3-phosphate acyltransferase - Escherichia coli (strain K12) - 5 TMS - Cell inner membrane / Multi-pass membrane protein
PMIDs: 9278503, 16738553, 8389741, 7984428, 15919996, 16949372, 17645809
Pfam: PF02660

9.B.31.1.2  Glycerol-3-phosphate acyltransferase, PlsY (Acyl-PO4 G3P acyltransferase) (Acyl-phosphate--glycerol-3-phosphate acyltransferase) (G3P acyltransferase) (GPAT) (EC 2.3.1.n3) (Lysophosphatidic acid synthase) (LPA synthase)
Example: PlsY of Bacillus subtilis [Bacteria]
Protein: plsY (Q45064) - Glycerol-3-phosphate acyltransferase - Bacillus subtilis (strain 168) - 5 TMS - Cell membrane / Multi-pass membrane protein
PMIDs: 8969507, 9384377, 17645809, 17557823, 19282621
Pfam: PF02660